Pathway figure: Common proteins identified in the three replicates of canine in vitro oviductal cell-derived extracellular vesicles that participate in the canonical pathway (CP) ERK/MAPK signaling
Paper: Comprehensive Proteomics Analysis of In Vitro Canine Oviductal Cell-Derived Extracellular Vesicles. Seok Hee Lee, et al. Animals (Basel). 2021 Feb;11(2):573. PMC7926305, Figure 4
Automatic matches of the figure's words to Homo sapiens gene names (unchecked): GRB2, CRK, SRC, PXN, DOCK1, MOS, VRK2, BAD, EIF4E, ELK1, NFATC1, SRF

Caption: Common proteins identified in the three replicates of canine in vitro oviductal cell-derived extracellular vesicles that participate in the canonical pathway (CP) ERK/MAPK signaling. The Ingenuity Knowledge Base defines this CP. The grey molecules highlighted with pink were identified in three biological samples of canine in vitro oviductal cell-derived extracellular vesicles. The arrows represent the directionality of the interaction between molecules or a molecule and a bio-function. The vertical tip represents inhibition. The solid line is for direct interaction, and the dashed line is for indirect interaction.
